microRNA: mmu-miR-3076-5p
Species: Mus musculus
Database: miRTarBase
Content: experimentally tested microRNA to target interactions; genes are those of the organism named

Weak evidence from HITS-CLIP, PMID 21258322 (7):
- Lgr5 (leucine rich repeat containing G protein coupled receptor 5)
- Slc18b1 (solute carrier family 18, subfamily B, member 1)
- Zfp488 (zinc finger protein 488)
- Gjc3 (gap junction protein, gamma 3)
- Ap1s3 (adaptor-related protein complex AP-1, sigma 3)
- Gdpgp1 (GDP-D-glucose phosphorylase 1)
- Diras2 (DIRAS family, GTP-binding RAS-like 2)

Weak evidence from HITS-CLIP, PMID 23142080 (3):
Foxk1, Npas3, Sfrp1

Weak evidence from HITS-CLIP, PMID 25083871 (6):
Rgs9bp, Pdxk, Plxna1, Tnfrsf10b, Arhgap32, Jchain
